Ligand: mitoglitazone
Type: synthetic organic

Targets:
- mitochondrial pyruvate carrier 1 [Mpc1] (inhibitor, inhibition; pIC50 5.9; mouse; PMID 23513224)
- mitochondrial pyruvate carrier 1 like [MPC1L] (inhibitor, inhibition; pIC50 5.6; human; PMID 35278701)
- mitochondrial pyruvate carrier 2 [Mpc2] (inhibitor, inhibition; pIC50 5.9; mouse; PMID 23513224)